unc93b1 (ZFIN:ZDB-GENE-130424-1)
GO-CAM causal activity model. Organism: Danio rerio.

Annotated activities:
- unc93b1 acts causally upstream of or within regulation of toll-like receptor signaling pathway [direct assay: PMID 24282308]